MNXR193456: reaction in the MetaNetX namespace

Reaction: S-adenosyl-L-homocysteine (MNXM1102167) + sitosterol (MNXM1371567) + H(+) (MNXM1) = S-adenosyl-L-methionine (MNXM1363767) + campesterol (MNXM731577)
Mass and charge balanced.
Compounds:
- S-adenosyl-L-homocysteine (MNXM1102167; chebi:57856), C14H20N6O5S, charge 0, SMILES NC1=NC=NC2=C1N=CN2[C@@H]1O[C@H](CSCC[C@H]([NH3+])C(=O)[O-])[C@@H](O)[C@H]1O
- sitosterol (MNXM1371567; chebi:27693), C29H50O, charge 0, SMILES CC[C@H](CC[C@@H](C)[C@H]1CC[C@H]2[C@@H]3CC=C4C[C@@H](O)CC[C@]4(C)[C@H]3CC[C@]12C)C(C)C
- H(+) (MNXM1; mnx:PROTON), H, charge 1, SMILES [H+]
- S-adenosyl-L-methionine (MNXM1363767; chebi:59789), C15H23N6O5S, charge 1, SMILES C[S+](CC[C@H]([NH3+])C(=O)[O-])C[C@H]1O[C@@H](N2C=NC3=C2N=CN=C3N)[C@H](O)[C@@H]1O
- campesterol (MNXM731577; chebi:28623), C28H48O, charge 0, SMILES CC(C)[C@H](C)CC[C@@H](C)[C@H]1CC[C@H]2[C@@H]3CC=C4C[C@@H](O)CC[C@]4(C)[C@H]3CC[C@]12C
EC numbers: 2.1.1

The same reaction in each source database:
- MetaCyc RXN-21838: S-adenosyl-L-methionine + campesterol => S-adenosyl-L-homocysteine + sitosterol + H+
